Functional roles, each with the reactions it catalyses.

LSU ribosomal protein L32p
  rxn13782: (nothing) <=> Protein biosynthesis

These steps belong to the SEED subsystem CBSS-222523.1.peg.3937.
Class: Clustering-based subsystems